Organism: Shigella flexneri

Sub-pathway: pyridoxine 5'-phosphate from D-erythrose 4-phosphate
Step 1 of 5: D-erythrose-4-phosphate dehydrogenase, gene epd (SF2911.1), UniProt P0A9B9, EC 1.2.1.72
  D-erythrose 4-phosphate + NAD(+) + H2O = 4-phospho-D-erythronate + NADH + 2 H(+) [RHEA:12056]
  Location: Cytoplasm
  Evidence for the pathway: by sequence model
Step 2 of 5: Erythronate-4-phosphate dehydrogenase, gene pdxB (SF2396), UniProt Q83QR1, EC 1.1.1.290
  4-phospho-D-erythronate + NAD(+) = (R)-3-hydroxy-2-oxo-4-phosphooxybutanoate + NADH + H(+) [RHEA:18829]
  Location: Cytoplasm
  Evidence for the pathway: by sequence model
Step 3 of 5: Phosphoserine aminotransferase, gene serC (SF0902), UniProt Q83LP3, EC 2.6.1.52
  O-phospho-L-serine + 2-oxoglutarate = 3-phosphooxypyruvate + L-glutamate [RHEA:14329]
  4-(phosphooxy)-L-threonine + 2-oxoglutarate = (R)-3-hydroxy-2-oxo-4-phosphooxybutanoate + L-glutamate [RHEA:16573]
  Cofactors: pyridoxal 5'-phosphate
  Location: Cytoplasm
  Evidence for the pathway: by sequence model
Step 4 of 5: 4-hydroxythreonine-4-phosphate dehydrogenase, gene pdxA (SF0049), UniProt Q83SQ1, EC 1.1.1.262
  4-(phosphooxy)-L-threonine + NAD(+) = 3-amino-2-oxopropyl phosphate + CO2 + NADH [RHEA:32275]
  Cofactors: Zn(2+), Mg(2+), Co(2+)
  Location: Cytoplasm
  Evidence for the pathway: by sequence model

Pathway: pyridoxine 5'-phosphate biosynthesis (cofactor biosynthesis) in Shigella flexneri.
